Glycolysis in Moorella thermoacetica (strain ATCC 39073 / JCM 9320)

Class: Carbohydrate degradation

Sub-pathway: D-glyceraldehyde 3-phosphate from glycerone phosphate
Step 1 of 1: Triosephosphate isomerase, gene tpiA (Moth_0264), UniProt Q2RLU0, EC 5.3.1.1
  D-glyceraldehyde 3-phosphate = dihydroxyacetone phosphate [RHEA:18585]
  Location: Cytoplasm
  Function: Involved in the gluconeogenesis. Catalyzes stereospecifically the conversion of dihydroxyacetone phosphate (DHAP) to D-glyceraldehyde-3-phosphate (G3P).
  Evidence for the pathway: by sequence model

Sub-pathway: pyruvate from D-glyceraldehyde 3-phosphate
Step 2 of 5: Phosphoglycerate kinase, gene pgk (Moth_0263), UniProt Q2RLU1, EC 2.7.2.3
  (2R)-3-phosphoglycerate + ATP = (2R)-3-phospho-glyceroyl phosphate + ADP [RHEA:14801]
  Location: Cytoplasm
  Evidence for the pathway: by sequence model
Step 3 of 5: 2,3-bisphosphoglycerate-independent phosphoglycerate mutase, gene gpmI (Moth_0265), UniProt Q2RLT9, EC 5.4.2.12
  (2R)-2-phosphoglycerate = (2R)-3-phosphoglycerate [RHEA:15901]
  Cofactors: Mn(2+)
  Evidence for the pathway: by sequence model
Step 4 of 5: Enolase, gene eno (Moth_0266), UniProt Q2RLT8, EC 4.2.1.11
  (2R)-2-phosphoglycerate = phosphoenolpyruvate + H2O [RHEA:10164]
  Cofactors: Mg(2+)
  Location: Cytoplasm. Secreted. Cell surface
  Evidence for the pathway: by sequence model
